Kinase: Btk (Bruton agammaglobulinemia tyrosine kinase)
Organism: Mus musculus
Source: PhosphoSitePlus kinase-substrate dataset
Notation: residue and position, then seven residues on each side, with modifiable residues in lower case

Substrates (4):
- Ifngr2 (interferon gamma receptor 2): Y289 IPEQIEEyLKDPDQF (in vivo and in vitro)
- Stat5a (signal transducer and activator of transcription 5A): Y694 LAKAVDGyVkPQIKQ (in vitro); Y694 LAKAVDGyVkPQIKQ (in vivo, human kinase)
- Ikzf1 (IKAROS family zinc finger 1): S213 GRSYKQRssLEEHKE in zf-C2H2 (in vitro); S214 RSYKQRssLEEHKER in zf-C2H2 (in vitro)
- Btk (Bruton agammaglobulinemia tyrosine kinase): Y551 RYVLDDEyTsSVGSK in PK_Tyr_Ser-Thr (in vitro); Y375 GLISRLKyPVSKQNK (in vivo); Y617 IAQGLRLyRPHLAsE in PK_Tyr_Ser-Thr (in vivo); Y223 LKKVVALyDyMPMNA in SH3_1 (in vivo, human kinase)
